Carminomycin (cpd09184) in ModelSEED biochemistry

formula C26H28NO10, charge 1, mass 514.0; SMILES CC(=O)[C@]1(O)CC2=C(C(=O)c3c(c(O)c4cccc(O)c4c3O)C2=O)[C@@H](O[C@H]2C[C@H]([NH3+])[C@H](O)[C@H](C)O2)C1; InChIKey GJVSPZLNDITFHN-CSKJXFQVSA-O

Synonyms: (1S,3S)-3-acetyl-3,5,10,12-tetrahydroxy-6,11-dioxo-1,2,3,4,6,11-hexahydrotetracen-1-yl 3-azaniumyl-2,3,6-trideoxy-alpha-L-lyxo-hexopyranoside; carubicin

KEGG C12432; MetaCyc CPD-15734; ChEBI 75730

Formed in:
- 13-Dihydrocarminomycin => 2 H+ + Carminomycin (rxn04524)
- NADPH + O2 + H+ + 13-Dihydrocarminomycin => 2 H2O + NADP + Carminomycin (rxn39757)
- NADPH + O2 + H+ + 13-dihydrocarminomycin => 2 H2O + NADP + Carminomycin (rxn54082)
Consumed in:
- Carminomycin <=> Daunomycin (rxn04525, EC 2.1.1.-)
- S-Adenosyl-L-methionine + Carminomycin <=> S-Adenosyl-homocysteine + H+ + Daunomycin (rxn39758, EC 2.1.1.292)